RHEA:45664: 1-octadecanoyl-2-(9Z-octadecenoyl)-sn-glycero-3-phosphate + CTP + H(+) = 1-octadecanoyl-2-(9Z-octadecenoyl)-sn-glycero-3-cytidine-5'-diphosphate + diphosphate

Participants:
- 1-octadecanoyl-2-(9Z-octadecenoyl)-sn-glycero-3-phosphate [1-stearoyl-2-oleoyl-sn-glycero-3-phosphate(2−)]: CHEBI:74560; formula C39H73O8P, charge -2; SMILES CCCCCCCC/C=C\CCCCCCCC(=O)O[C@H](COC(=O)CCCCCCCCCCCCCCCCC)COP(=O)([O-])[O-]
- CTP [CTP(4−)]: CHEBI:37563; formula C9H12N3O14P3, charge -4; SMILES Nc1ccn([C@@H]2O[C@H](COP(=O)([O-])OP(=O)([O-])OP(=O)([O-])[O-])[C@@H](O)[C@H]2O)c(=O)n1
- H(+) [hydron]: CHEBI:15378; formula H, charge 1; SMILES [H+]
- 1-octadecanoyl-2-(9Z-octadecenoyl)-sn-glycero-3-cytidine-5'-diphosphate [CDP-1-stearoyl-2-oleoyl-sn-glycerol(2−)]: CHEBI:85353; formula C48H85N3O15P2, charge -2; SMILES CCCCCCCC/C=C\CCCCCCCC(=O)O[C@H](COC(=O)CCCCCCCCCCCCCCCCC)COP(=O)([O-])OP(=O)([O-])OC[C@H]1O[C@@H](n2ccc(N)nc2=O)[C@H](O)[C@@H]1O
- diphosphate [diphosphate(3−)]: CHEBI:33019; formula HO7P2, charge -3; SMILES O=P([O-])([O-])OP(=O)([O-])O
Reaction SMILES (left to right): CCCCCCCC/C=C\CCCCCCCC(=O)O[C@H](COC(=O)CCCCCCCCCCCCCCCCC)COP(=O)([O-])[O-].NC1=NC(=O)N([C@@H]2O[C@H](COP(=O)([O-])OP(=O)([O-])OP(=O)([O-])[O-])[C@@H](O)[C@H]2O)C=C1.[H+]>>CCCCCCCC/C=C\CCCCCCCC(=O)O[C@H](COC(=O)CCCCCCCCCCCCCCCCC)COP(=O)([O-])OP(=O)([O-])OC[C@H]1O[C@@H](N2C=CC(N)=NC2=O)[C@H](O)[C@@H]1O.O=P([O-])([O-])OP(=O)([O-])O
Status: approved, chemically balanced.
Gene Ontology function: GO:0004605 phosphatidate cytidylyltransferase activity
Specific form of: a 1,2-diacyl-sn-glycero-3-phosphate + CTP + H(+) = a CDP-1,2-diacyl-sn-glycerol + diphosphate (RHEA:16229)

Enzymes curated in Swiss-Prot (7 proteins, 4 organisms):
- Homo sapiens (Human): CDS2, Phosphatidate cytidylyltransferase 2 (O95674; physiological direction left-to-right; experimental; PMID:25375833); CDS1, Phosphatidate cytidylyltransferase 1 (Q92903; physiological direction left-to-right; experimental; PMID:25375833)
- Bos taurus (Bovine): CDS2, Phosphatidate cytidylyltransferase 2 (A0JNC1; physiological direction left-to-right; by similarity)
- Mus musculus (Mouse): Cds1, Phosphatidate cytidylyltransferase 1 (P98191; physiological direction left-to-right; by similarity); Cds2, Phosphatidate cytidylyltransferase 2 (Q99L43; physiological direction left-to-right; by similarity)
- Rattus norvegicus (Rat): Cds1, Phosphatidate cytidylyltransferase 1 (O35052; physiological direction left-to-right; by similarity); Cds2, Phosphatidate cytidylyltransferase 2 (Q91XU8; physiological direction left-to-right; by similarity)

Literature: PMID:25375833
